# site-specific DNA recombinase
KEGG ortholog K06400
Symbol: spoIVCA

## Functional classification
  KEGG Orthology (KO) > Not Included in Pathway or Brite > Unclassified: signaling and cellular processes > Cell growth

## Genes in model organisms
  Bacillus subtilis subsp. subtilis 168: spoIVCA

## Cross-references
  COG: COG1961

## References
  Sato T et al. Analysis of suppressor mutations of spoIVCA mutations: occurrence of DNA rearrangement in the absence of site-specific DNA recombinase SpoIVCA in Bacillus subtilis. J Bacteriol 178:3380-3 (1996) PMID:8655528
